dipicolinic acid
Homo sapiens, Comparative Toxicogenomics Database, MeSH C004860

Interactions in context:
- dipicolinic acid promotes the reaction [MAPT protein binds to MAPT protein] (PMID 31678113)
